A KEGG BRITE hierarchy (part 2 of 34)

## 1. Oxidoreductase reactions
      R00834 Sorbitol 6-phosphate + NADP+  D-Glucose 6-phosphate + NADPH + H+
    1.1.1.201
      R03753 7beta-Hydroxysteroid + NADP+  7-Oxosteroid + NADPH + H+
    1.1.1.202
      R03119 Propane-1,3-diol + NAD+  3-Hydroxypropanal + NADH + H+
      R02377 Propane-1-ol + NAD+  Propanal + NADH + H+
    1.1.1.203
      R10841 D-Galacturonate + NAD+  D-Galactaro-1,5-lactone + NADH + H+
      R10842 D-Glucuronate + NAD+  D-Glucaro-1,5-lactone + NADH + H+
    1.1.1.205
      R01130 IMP + NAD+ + H2O  Xanthosine 5'-phosphate + NADH + H+
      R08240 6-Thioinosine-5'-monophosphate + NAD+ + H2O  6-Thioxanthine 5'-monophosphate + NADH + H+
    1.1.1.206
      R02832 Tropine + NADP+  Tropinone + NADPH + H+
    1.1.1.207
      R02177 (-)-Menthol + NADP+  (-)-Menthone + NADPH + H+
    1.1.1.208
      R02548 (+)-Neomenthol + NADP+  (-)-Menthone + NADPH + H+
    1.1.1.209
      R02476 Androsterone + NAD+  5alpha-Androstane-3,17-dione + NADH + H+
      R02477 Androsterone + NADP+  5alpha-Androstane-3,17-dione + NADPH + H+
    1.1.1.210
      R04344 5alpha-Androstan-3beta,17beta-diol + NADP+  Dihydrotestosterone + NADPH + H+
    1.1.1.211
      R01778 (3S)-3-Hydroxyacyl-CoA + NAD+  3-Oxoacyl-CoA + NADH + H+
      R04737 (S)-3-Hydroxyhexadecanoyl-CoA + NAD+  3-Oxopalmitoyl-CoA + NADH + H+
      R04739 (S)-3-Hydroxytetradecanoyl-CoA + NAD+  3-Oxotetradecanoyl-CoA + NADH
      R04741 (S)-3-Hydroxydodecanoyl-CoA + NAD+  3-Oxododecanoyl-CoA + NADH + H+
      R04743 (S)-Hydroxydecanoyl-CoA + NAD+  3-Oxodecanoyl-CoA + NADH + H+
      R04745 (S)-3-Hydroxyoctanoyl-CoA + NAD+  3-Oxooctanoyl-CoA + NADH + H+
      R04748 (S)-Hydroxyhexanoyl-CoA + NAD+  3-Oxohexanoyl-CoA + NADH + H+
      R07890 3-Hydroxy-OPC8-CoA + NAD+  3-Oxo-OPC8-CoA + NADH + H+
      R07894 3-Hydroxy-OPC6-CoA + NAD+  3-Oxo-OPC6-CoA + NADH + H+
      R07898 3-Hydroxy-OPC4-CoA + NAD+  3-Oxo-OPC4-CoA + NADH + H+
    1.1.1.212
      R02766 (3R)-3-Hydroxyacyl-[acyl-carrier protein] + NAD+  3-Oxoacyl-[acyl-carrier protein] + NADH + H+
    1.1.1.213
      R10422 3alpha-Hydroxysteroid + NAD+  3-Oxosteroid + NADH + H+
      R10423 3alpha-Hydroxysteroid + NADP+  3-Oxosteroid + NADPH + H+
      R02476 Androsterone + NAD+  5alpha-Androstane-3,17-dione + NADH + H+
      R02477 Androsterone + NADP+  5alpha-Androstane-3,17-dione + NADPH + H+
      R08955 5alpha-Dihydrodeoxycorticosterone + NADPH + H+  Allotetrahydrodeoxycorticosterone + NADP+
      R08957 5alpha-Pregnane-3,20-dione + NADPH + H+  Allopregnanolone + NADP+
      R08960 5alpha-Pregnan-20alpha-ol-3-one + NADPH + H+  5alpha-Pregnane-3alpha,20alpha-diol + NADP+
      R11763 6-(1'-Hydroxy-2'-oxopropyl)-tetrahydropterin + NADP+  6-Pyruvoyltetrahydropterin + NADPH + H+
    1.1.1.214
      R03155 (R)-Pantolactone + NADP+  Dihydro-4,4-dimethyl-2,3-furandione + NADPH + H+
    1.1.1.215
      R01739 D-Gluconic acid + NADP+  2-Keto-D-gluconic acid + NADPH + H+
      R08879 5-Dehydro-D-gluconate + NADP+  2,5-Didehydro-D-gluconate + NADPH + H+
      R08880 L-Idonate + NADP+  2-Dehydro-L-idonate + NADPH + H+
    1.1.1.216
      R03264 (2E,6E)-Farnesol + NADP+  2-trans,6-trans-Farnesal + NADPH + H+
    1.1.1.217
      R04370 Benzyl (2R,3S)-2-methyl-3-hydroxybutanoate + NADP+  Benzyl 2-methyl-3-oxobutanoate + NADPH + H+
    1.1.1.218
      R03591 Morphine + NAD+  Morphinone + NADH + H+
      R03592 Morphine + NADP+  Morphinone + NADPH + H+
    1.1.1.219
      R11500 (2R,3S,4S)-Leucoanthocyanidin + NADP+  (2R,3R)-Dihydroflavonol + NADPH + H+
      R03123 cis-3,4-Leucopelargonidin + NADP+  Dihydrokaempferol + NADPH + H+
      R03636 Leucocyanidin + NADP+  Taxifolin + NADPH + H+
      R05038 Leucodelphinidin + NADP+  Dihydromyricetin + NADPH + H+
      R07998 5-Deoxyleucopelargonidin + NADP+  Garbanzol + NADPH + H+
      R07999 Fisetinidol-4beta-ol + NADP+  Fustin + NADPH + H+
    1.1.1.220
      R04285 6-Lactoyl-5,6,7,8-tetrahydropterin + NADP+  6-Pyruvoyltetrahydropterin + NADPH + H+
    1.1.1.221
      R04412 (6S,9R)-Vomifoliol + NAD+  Dehydrovomifoliol + NADH + H+
    1.1.1.223
      R03261 (-)-trans-Isopiperitenol + NAD+  (-)-Isopiperitenone + NADH + H+
    1.1.1.224
      R01817 D-Mannitol 1-phosphate + NADP+  D-Mannose 6-phosphate + NADPH + H+
    1.1.1.225
      R03716 Chlordecone alcohol + NADP+  Chlordecone + NADPH + H+
    1.1.1.226
      R04307 trans-4-Hydroxycyclohexanecarboxylate + NAD+  4-Oxocyclohexanecarboxylate + NADH + H+
    1.1.1.227
      R02945 (-)-Borneol + NAD+  (-)-Camphor + NADH + H+
    1.1.1.228
      R03745 (+)-cis-Sabinol + NAD+  (+)-Sabinone + NADH + H+
    1.1.1.229
      R04387 Diethyl (2R,3R)-2-methyl-3-hydroxysuccinate + NADP+  Diethyl 2-methyl-3-oxosuccinate + NADPH + H+
    1.1.1.230
      R04099 3alpha-Hydroxyglycyrrhetinate + NADP+  3-Oxoglycyrrhetinate + NADPH + H+
    1.1.1.231
      R03520 Prostaglandin I2 + NADP+  (5Z,13E)-6,9alpha-Epoxy-11alpha-hydroxy-15-oxoprosta-5,13-dienoate + NADPH + H+
    1.1.1.232
      R04517 (15S)-15-Hydroxy-5,8,11-cis-13-trans-eicosatetraenoate + NAD+  15-OxoETE + NADH + H+
      R04518 (15S)-15-Hydroxy-5,8,11-cis-13-trans-eicosatetraenoate + NADP+  15-OxoETE + NADPH + H+
    1.1.1.233
      R02651 N-Acyl-D-mannosamine + NAD+  N-Acyl-D-mannosaminolactone + NADH + H+
    1.1.1.234
      R03827 (2S)-Flavan-4-ol + NADP+  (2S)-Flavanone + NADPH + H+
      R04901 Luteoforol + NADP+  Eriodictyol + NADPH + H+
      R06610 Naringenin + NADPH + H+  Apiforol + NADP+
    1.1.1.235
      R03667 Coformycin + NADP+  8-Oxocoformycin + NADPH + H+
    1.1.1.236
      R06734 Tropinone + NADPH + H+  Pseudotropine + NADP+
    1.1.1.237
      R03337 (R)-3-(4-Hydroxyphenyl)lactate + NAD+  3-(4-Hydroxyphenyl)pyruvate + NADH + H+
      R03339 (R)-3-(4-Hydroxyphenyl)lactate + NADP+  3-(4-Hydroxyphenyl)pyruvate + NADPH + H+
      R03373 (R)-3-(3,4-Dihydroxyphenyl)lactate + NAD+  3-(3,4-Dihydroxyphenyl)pyruvate + NADH + H+
      R12252 (R)-3-(3,4-Dihydroxyphenyl)lactate + NADP+  3-(3,4-Dihydroxyphenyl)pyruvate + NADPH + H+
      R01370 Phenyllactate + NAD+  Phenylpyruvate + NADH + H+
      R01371 Phenyllactate + NADP+  Phenylpyruvate + NADPH + H+
    1.1.1.238
      R03495 3alpha,7alpha,12beta-Trihydroxy-5beta-cholanate + NADP+  3alpha,7alpha-Dihydroxy-12-oxo-5beta-cholanate + NADPH + H+
    1.1.1.239
      R01836 Testosterone + NAD+  Androstenedione + NADH + H+
      R02476 Androsterone + NAD+  5alpha-Androstane-3,17-dione + NADH + H+
      R04330 Androstan-3alpha,17beta-diol + NAD+  Dihydrotestosterone + NADH + H+
      R13216 5alpha-Pregnan-17alpha-ol-3,20-dione + NADH + H+  5alpha-Pregnane-3alpha,17alpha-diol-20-one + NAD+
    1.1.1.240
      R01202 N-Acetyl-alpha-D-glucosamine + NAD+ + H2O  N-Acetyl-D-glucosaminate + NADH + H+
    1.1.1.241
      R02994 6-endo-Hydroxycineole + NAD+  6-Oxocineole + NADH + H+
    1.1.1.243
      R03114 (-)-trans-Carveol + NADP+  (-)-Carvone + NADPH + H+
    1.1.1.244
      R00605 Methanol + NAD+  Formaldehyde + NADH + H+
    1.1.1.245
      R02229 Cyclohexanone + NADH + H+  Cyclohexanol + NAD+
    1.1.1.247
      R05124 Codeine + NADP+  Codeinone + NADPH + H+
      R03592 Morphine + NADP+  Morphinone + NADPH + H+
    1.1.1.248
      R04697 Salutaridinol + NADP+  Salutaridine + NADPH + H+
    1.1.1.250
      R07134 D-Arabitol + NAD+  D-Ribulose + NADH + H+
    1.1.1.251
      R05571 Galactitol 1-phosphate + NAD+  D-Tagatose 6-phosphate + NADH + H+
    1.1.1.252
      R02906 Scytalone + NADP+  1,3,6,8-Naphthalenetetrol + NADPH + H+
      R03322 Vermelone + NADP+  1,3,8-Naphthalenertriol + NADPH + H+
    1.1.1.254
      R01921 (S)-Carnitine + NAD+  3-Dehydrocarnitine + NADH + H+
    1.1.1.255
      R07135 Mannitol + NAD+  D-Mannose + NADH + H+
    1.1.1.256
      R05349 Fluoren-9-ol + NAD+  Fluoren-9-one + NADH + H+
      R05350 Fluoren-9-ol + NADP+  Fluoren-9-one + NADPH + H+
    1.1.1.257
      R05271 4-Sulfobenzyl alcohol + NAD+  4-Sulfobenzaldehyde + NADH + H+
    1.1.1.258
      R05283 6-Hydroxyhexanoic acid + NAD+  Adipate semialdehyde + NADH + H+
    1.1.1.259
      R05305 3-Hydroxypimeloyl-CoA + NAD+  3-Oxopimeloyl-CoA + NADH + H+
    1.1.1.260
      R05678 Sulcatol + NAD+  Sulcatone + NADH + H+
    1.1.1.261
      R05679 sn-Glycerol 1-phosphate + NAD+  Glycerone phosphate + NADH + H+
      R05680 sn-Glycerol 1-phosphate + NADP+  Glycerone phosphate + NADPH + H+
    1.1.1.262
      R05681 O-Phospho-4-hydroxy-L-threonine + NAD+  2-Amino-3-oxo-4-phosphonooxybutyrate + NADH + H+
      R05837 O-Phospho-4-hydroxy-L-threonine + NAD+  3-Amino-2-oxopropyl phosphate + NADH + H+ + CO2
      R07406 2-Amino-3-oxo-4-phosphonooxybutyrate  3-Amino-2-oxopropyl phosphate + CO2
    1.1.1.263
      R05682 1,5-Anhydro-D-glucitol + NADP+  1,5-Anhydro-D-fructose + NADPH + H+
    1.1.1.264
      R05683 L-Idonate + NAD+  5-Dehydro-D-gluconate + NADH + H+
      R05684 L-Idonate + NADP+  5-Dehydro-D-gluconate + NADPH + H+
    1.1.1.265
      R05685 3-Methylbutanol + NAD+  3-Methylbutanal + NADH + H+
      R05686 3-Methylbutanol + NADP+  3-Methylbutanal + NADPH + H+
    1.1.1.266
      R05687 dTDP-D-fucose + NADP+  dTDP-4-oxo-6-deoxy-D-glucose + NADPH + H+
    1.1.1.267
      R05688 2-C-Methyl-D-erythritol 4-phosphate + NADP+  1-Deoxy-D-xylulose 5-phosphate + NADPH + H+
    1.1.1.268
      R05689 (R)-2-Hydroxypropyl-CoM + NAD+  2-Oxopropyl-CoM + NADH + H+
    1.1.1.269
      R05690 (S)-2-Hydroxypropyl-CoM + NAD+  2-Oxopropyl-CoM + NADH + H+
    1.1.1.270
      R12402 3beta-Hydroxysteroid + NADP+  3-Oxosteroid + NADPH + H+
      R04328 Lathosterol + CO2 + 4 H2O + 3 NADP+  Methostenol + 3 Oxygen + 3 NADPH + 3 H+
      R05691 Lophenol + NADP+  4alpha-Methyl-5alpha-cholest-7-en-3-one + NADPH + H+
      R07495 3-Keto-4-methylzymosterol + NADPH + H+  4alpha-Methylzymosterol + NADP+
      R12399 Cycloeucalenone + NADPH + H+  Cycloeucalenol + NADP+
      R12400 Episterone + NADPH + H+  Episterol + NADP+
      R12401 Avenastenone + NADPH + H+  Delta7-Avenasterol + NADP+
      R12405 Zymosterone + NADPH + H+  Zymosterol + NADP+
    1.1.1.271
      R05692 GDP-L-fucose + NADP+  GDP-4-dehydro-6-deoxy-D-mannose + NADPH + H+
      R07059 GDP-4-dehydro-6-deoxy-D-mannose  GDP-4-keto-6-L-deoxygalactose
      R07060 GDP-4-keto-6-L-deoxygalactose + NADPH + H+  GDP-L-fucose + NADP+
    1.1.1.272
      R10528 (R)-2-Hydroxyacid + NADP+  2-Oxo acid + NADPH + H+
    1.1.1.273
      R05827 10-Deoxysarpagine + NADP+  Vellosimine + NADPH + H+
    1.1.1.274
      R05823 2-Keto-D-gluconic acid + NADP+  2,5-Didehydro-D-gluconate + NADPH + H+
      R08878 2-Dehydro-L-idonate + NADP+  2,5-Didehydro-D-gluconate + NADPH + H+
    1.1.1.275
      R06117 (+)-trans-Carveol + NAD+  (+)-(S)-Carvone + NADH + H+
    1.1.1.276
      R06126 L-Serine + NADP+  2-Aminomalonate semialdehyde + NADPH + H+
      R06830 2-Aminomalonate semialdehyde  Aminoacetaldehyde + CO2
      R10984 L-Serine + NADP+  Aminoacetaldehyde + CO2 + NADPH + H+
    1.1.1.277
      R06166 3beta-Hydroxy-5beta-pregnane-20-one + NADP+  5beta-Pregnane-3,20-dione + NADPH + H+
    1.1.1.278
      R07138 Isopregnanolone + NADP+  5alpha-Pregnane-3,20-dione + NADPH + H+
    1.1.1.279
      R04105 Ethyl (R)-3-hydroxyhexanoate + NADP+  Ethyl 3-oxohexanoate + NADPH + H+
    1.1.1.280
      R04106 Ethyl (S)-3-hydroxyhexanoate + NADP+  Ethyl 3-oxohexanoate + NADPH + H+
    1.1.1.281
      R03397 GDP-6-deoxy-D-mannose + NAD+  GDP-4-dehydro-6-deoxy-D-mannose + NADH + H+
      R03399 GDP-6-deoxy-D-mannose + NADP+  GDP-4-dehydro-6-deoxy-D-mannose + NADPH + H+
    1.1.1.282
      R01872 Quinate + NAD+  3-Dehydroquinate + NADH + H+
      R02413 Shikimate + NADP+  3-Dehydroshikimate + NADPH + H+
      R06846 Quinate + NADP+  3-Dehydroquinate + NADPH + H+
      R06847 Shikimate + NAD+  3-Dehydroshikimate + NADH + H+
    1.1.1.283
      R02260 (S)-Lactaldehyde + NADP+  Methylglyoxal + NADPH + H+
    1.1.1.284
      R06983 S-(Hydroxymethyl)glutathione + NAD+  S-Formylglutathione + NADH + H+
      R07140 S-(Hydroxymethyl)glutathione + NADP+  S-Formylglutathione + NADPH + H+
    1.1.1.285
      R07141 2'-Deoxymugineic acid + NAD+  3''-Deamino-3''-oxonicotianamine + NADH + H+
      R07142 2'-Deoxymugineic acid + NADP+  3''-Deamino-3''-oxonicotianamine + NADPH + H+
    1.1.1.286
      R00709 Isocitrate + NAD+  2-Oxoglutarate + CO2 + NADH + H+
      R01934 Homoisocitrate + NAD+  2-Oxoadipate + CO2 + NADH + H+
      R01936 Oxaloglutarate  2-Oxoadipate + CO2
      R04862 Homoisocitrate + NAD+  Oxaloglutarate + NADH + H+
    1.1.1.287
      R07143 D-Arabitol + NADP+  D-Xylulose + NADPH + H+
      R07144 D-Arabitol + NADP+  D-Ribulose + NADPH + H+
    1.1.1.288
      R06954 Xanthoxin + NAD+  Abscisic aldehyde + NADH + H+
    1.1.1.289
      R07346 D-Sorbitol + NADP+  L-Sorbose + NADPH + H+
    1.1.1.290
      R04210 4-Phospho-D-erythronate + NAD+  2-Oxo-3-hydroxy-4-phosphobutanoate + NADH + H+
    1.1.1.291
      R07985 2-Formylglutarate + NADH + H+  (S)-2-(Hydroxymethyl)glutarate + NAD+
    1.1.1.292
      R08194 1,5-Anhydro-D-mannitol + NADP+  1,5-Anhydro-D-fructose + NADPH + H+
    1.1.1.294
      R08914 7(1)-Hydroxychlorophyllide a + NAD+  Chlorophyllide b + NADH + H+
      R08915 7(1)-Hydroxychlorophyllide a + NADP+  Chlorophyllide b + NADPH + H+
      R09069 7(1)-Hydroxychlorophyll a + NAD+  Chlorophyll b + NADH + H+
      R09070 7(1)-Hydroxychlorophyll a + NADP+  Chlorophyll b + NADPH + H+
    1.1.1.295
      R08916 3beta-Hydroxy-9beta-pimara-7,15-diene-19,6beta-olide + NAD+  Momilactone A + NADH + H+
      R08917 3beta-Hydroxy-9beta-pimara-7,15-diene-19,6beta-olide + NADP+  Momilactone A + NADPH + H+
    1.1.1.296
      R08918 1,6-Dihydrocarveol + NAD+  Dihydrocarvone + NADH + H+
      R06376 (1R,2R,4R)-Dihydrocarveol + NAD+  (1R,4R)-Dihydrocarvone + NADH + H+
      R06377 (1R,2R,4S)-Iso-dihydrocarveol + NAD+  (1R,4S)-Iso-dihydrocarvone + NADH + H+
      R06378 (1R,2S,4R)-Neo-dihydrocarveol + NAD+  (1R,4R)-Dihydrocarvone + NADH + H+
      R06379 (1R,2S,4S)-Neoiso-dihydrocarveol + NAD+  (1R,4S)-Iso-dihydrocarvone + NADH + H+
      R06382 (1S,2S,4R)-Iso-dihydrocarveol + NAD+  (1S,4R)-Iso-dihydrocarvone + NADH + H+
      R06383 (1S,2S,4S)-Dihydrocarveol + NAD+  (1S,4S)-Dihydrocarvone + NADH + H+
      R06384 (1S,2R,4R)-Neoiso-dihydrocarveol + NAD+  (1S,4R)-Iso-dihydrocarvone + NADH + H+
      R06385 (1S,2R,4S)-Neo-dihydrocarveol + NAD+  (1S,4S)-Dihydrocarvone + NADH + H+
    1.1.1.297
      R06399 Limonene-1,2-diol + NAD+  (1S,4R)-1-Hydroxy-2-oxolimonene + NADH + H+
      R08919 p-Menth-8-ene-1,2-diol + NAD+  1-Hydroxy-p-menth-8-en-2-one + NADH + H+
      R09388 (1R,2R,4S)-Limonene-1,2-diol + NAD+  (1R,4S)-1-Hydroxy-2-oxolimonene + NADH + H+
    1.1.1.298
      R09289 3-Hydroxypropanoate + NADP+  3-Oxopropanoate + NADPH + H+
    1.1.1.299
      R00342 (S)-Malate + NAD+  Oxaloacetate + NADH + H+
      R00343 (S)-Malate + NADP+  Oxaloacetate + NADPH + H+
    1.1.1.300
      R08379 Retinol + NADP+  Retinal + NADPH + H+
    1.1.1.301
      R09544 D-Arabinitol 1-phosphate + NAD+  D-Xylulose 5-phosphate + NADH + H+
    1.1.1.302
      R09375 2,5-Diamino-6-(5-phospho-D-ribosylamino)pyrimidin-4(3H)-one + NADH + H+  2,5-Diamino-6-(5-phospho-D-ribitylamino)pyrimidin-4(3H)-one + NAD+
      R09376 2,5-Diamino-6-(5-phospho-D-ribosylamino)pyrimidin-4(3H)-one + NADPH + H+  2,5-Diamino-6-(5-phospho-D-ribitylamino)pyrimidin-4(3H)-one + NADP+
    1.1.1.303
      R02855 (R)-Acetoin + NAD+  Diacetyl + NADH + H+
    1.1.1.304
      R09078 Diacetyl + NADH + H+  (S)-Acetoin + NAD+
    1.1.1.305
      R07658 UDP-glucuronate + NAD+  UDP-L-Ara4O + CO2 + NADH + H+
    1.1.1.306
      R09129 S-(Hydroxymethyl)mycothiol + NAD+  S-Formylmycothiol + NADH + H+
      R10301 S-(Hydroxymethyl)mycothiol + NAD+ + H2O  Formate + Mycothiol + NADH + H+
    1.1.1.307
      R01431 Xylitol + NADP+  D-Xylose + NADPH + H+
      R09477 Xylitol + NAD+  D-Xylose + NADH + H+
    1.1.1.308
      R09545 (R)-2,3-Dihydroxypropane-1-sulfonate + 2 NAD+ + H2O  (2R)-3-Sulfolactate + 2 NADH + 2 H+
    1.1.1.309
      R09478 2-Hydroxyethylphosphonate + NAD+  Phosphonoacetaldehyde + NADH + H+
    1.1.1.310
      R05693 (S)-3-Sulfolactate + NAD+  3-Sulfopyruvate + NADH + H+
    1.1.1.311
      R05352 (S)-1-Phenylethanol + NAD+  Acetophenone + NADH + H+
    1.1.1.312
      R04279 2-Hydroxy-2-hydropyrone-4,6-dicarboxylate + NADP+  2-Pyrone-4,6-dicarboxylate + NADPH + H+
      R04278 2-Hydroxy-2-hydropyrone-4,6-dicarboxylate + NAD+  2-Pyrone-4,6-dicarboxylate + NADH + H+
      R04418 2-Hydroxy-5-carboxymethylmuconate semialdehyde + NAD+ + H2O  5-Carboxymethyl-2-hydroxymuconate + NADH + H+
      R04419 2-Hydroxy-5-carboxymethylmuconate semialdehyde + NADP+ + H2O  5-Carboxymethyl-2-hydroxymuconate + NADPH + H+
    1.1.1.313
      R02600 Sulfoacetaldehyde + NADPH + H+  2-Hydroxyethanesulfonate + NADP+
    1.1.1.315
      R03048 11-cis-Retinol + NAD+  11-cis-Retinal + NADH + H+
      R08382 9-cis-Retinol + NAD+  9-cis-Retinal + NADH + H+
    1.1.1.316
      R07675 L-Galactose + NAD+  L-Galactono-1,4-lactone + NADH + H+
    1.1.1.317
      R09806 Raucaffrinoline + NADP+  Perakine + NADPH + H+
    1.1.1.318
      R09930 Eugenol + Carboxylate + NADP+  Coniferyl ester + NADPH + H+
      R10248 Coniferyl acetate + NADPH + H+  Eugenol + NADP+ + Acetate
      R10249 Coumaryl acetate + NADPH + H+  Chavicol + NADP+ + Acetate
    1.1.1.319
      R09931 Isoeugenol + Acetate + NADP+  Coniferyl acetate + NADPH + H+
      R10289 Coumaryl acetate + NADPH + H+  Isochavicol + Acetate + NADP+
    1.1.1.320
      R09932 (S)-Benzoin + NADP+  Benzil + NADPH + H+
    1.1.1.321
      R09933 (R)-Benzoin + NADP+  Benzil + NADPH + H+
    1.1.1.322
      R09984 (-)-endo-Fenchol + NAD+  (1S,4R)-(+)-Fenchone + NADH + H+
      R09985 (-)-endo-Fenchol + NADP+  (1S,4R)-(+)-Fenchone + NADPH + H+
    1.1.1.323
      R09986 (+)-Thujan-3-ol + NAD+  (+)-Thujan-3-one + NADH + H+
      R09987 (+)-Thujan-3-ol + NADP+  (+)-Thujan-3-one + NADPH + H+
    1.1.1.324
      R08499 (6E)-8-Hydroxygeraniol + 2 NADP+  (6E)-8-Oxogeranial + 2 NADPH + 2 H+
      R09926 (6E)-8-Hydroxygeraniol + NADP+  (6E)-8-Hydroxygeranial + NADPH + H+
      R09927 (6E)-8-Hydroxygeranial + NADP+  (6E)-8-Oxogeranial + NADPH + H+
      R09928 (6E)-8-Hydroxygeraniol + NADP+  (6E)-8-Oxogeraniol + NADPH + H+
      R09929 (6E)-8-Oxogeraniol + NADP+  (6E)-8-Oxogeranial + NADPH + H+
    1.1.1.325
      R09989 L-threo-7,8-Dihydrobiopterin + NADP+  Sepiapterin + NADPH + H+
      R09990 L-threo-Tetrahydrobiopterin + 2 NADP+  6-Pyruvoyltetrahydropterin + 2 NADPH + 2 H+
    1.1.1.326
      R09988 10-Hydroxy-alpha-humulene + NAD+  Zerumbone + NADH + H+
    1.1.1.327
      R10021 (+)-exo-5-Hydroxycamphor + NAD+  (+)-Bornane-2,5-dione + NADH + H+
      R13093 (-)-3-exo-Hydroxycamphor + NAD+  (-)-Bornane-2,5-dione + NADH + H+
    1.1.1.328
      R10131 3,3'-Bipyridine-2,2',5,5',6,6'-hexol + NAD+  Blue pigment + NADH + H+
      R10132 3,3'-Bipyridine-2,2',5,5',6,6'-hexol + NADP+  Blue pigment + NADPH + H+
    1.1.1.329
      R08892 2-Deoxy-scyllo-inosamine + NAD+  3-Amino-2,3-dideoxy-scyllo-inosose + NADH + H+
      R10130 2-Deoxy-scyllo-inosamine + NADP+  3-Amino-2,3-dideoxy-scyllo-inosose + NADPH + H+
    1.1.1.330
      R10826 Very-long-chain (3R)-3-hydroxyacyl-CoA + NADP+  Very-long-chain 3-oxoacyl-CoA + NADPH + H+
      R07759 3-Oxostearoyl-CoA + NADPH + H+  3-Hydroxyoctadecanoyl-CoA + NADP+
    1.1.1.331
      R10129 Secoisolariciresinol + 2 NAD+  Matairesinol + 2 NADH + 2 H+
    1.1.1.332
      R10128 Chanoclavine-I + NAD+  Chanoclavine-I aldehyde + NADH + H+
    1.1.1.333
      R10113 trans,octacis-Decaprenylphospho-beta-D-arabinofuranose + NAD+  trans,octacis-Decaprenylphospho-beta-D-erythro-pentofuranosid-2-ulose + NADH + H+
    1.1.1.334
      R10114 Ecgonine methyl ester + NADP+  Ecgonone methyl ester + NADPH + H+
    1.1.1.335
      R10140 UDP-N-acetyl-2-amino-2-deoxy-D-glucuronate + NAD+  UDP-2-acetamido-2-deoxy-alpha-D-ribo-hex-3-uluronate + NADH + H+
    1.1.1.336
      R03317 UDP-N-acetyl-D-mannosamine + 2 NAD+ + H2O  UDP-N-acetyl-D-mannosaminouronate + 2 NADH + 2 H+
    1.1.1.337
      R10189 (S)-2-Hydroxyacid + NAD+  2-Oxo acid + NADH + H+
      R07136 (2R)-3-Sulfolactate + NAD+  3-Sulfopyruvate + NADH + H+
    1.1.1.338
      R07137 (2R)-3-Sulfolactate + NADP+  3-Sulfopyruvate + NADPH + H+
    1.1.1.339
      R10190 dTDP-6-deoxy-beta-L-talose + NAD+  dTDP-4-dehydro-beta-L-rhamnose + NADH + H+
    1.1.1.340
      R10156 1-Deoxy-11beta-hydroxypentalenate + NAD+  1-Deoxy-11-oxopentalenate + NADH + H+
    1.1.1.341
      R08711 CDP-4-dehydro-3,6-dideoxy-D-glucose + NADPH + H+  CDP-abequose + NADP+
    1.1.1.342
      R04265 CDP-3,6-dideoxy-D-glucose + NADP+  CDP-4-dehydro-3,6-dideoxy-D-glucose + NADPH + H+
    1.1.1.343
      R10221 6-Phospho-D-gluconate + NAD+  D-Ribulose 5-phosphate + CO2 + NADH + H+
    1.1.1.344
      R02776 dTDP-6-deoxy-beta-L-talose + NADP+  dTDP-4-dehydro-beta-L-rhamnose + NADPH + H+
      R10190 dTDP-6-deoxy-beta-L-talose + NAD+  dTDP-4-dehydro-beta-L-rhamnose + NADH + H+
    1.1.1.345
      R10222 (R)-2-Hydroxyacid + NAD+  2-Oxo acid + NADH + H+
    1.1.1.346
      R08878 2-Dehydro-L-idonate + NADP+  2,5-Didehydro-D-gluconate + NADPH + H+
    1.1.1.347
      R10308 Geraniol + NAD+  Geranial + NADH + H+
    1.1.1.348
      R11877 (4R)-4,2'-Dihydroxyisoflavan + NADP+  (3R)-2'-Hydroxyisoflavanone + NADPH + H+
      R07737 (-)-Vestitone + NADPH + H+  7,2'-Dihydroxy-4'-methoxy-isoflavanol + NADP+
    1.1.1.349
      R10309 (1'S)-Averantin + NADP+  Norsolorinic acid + NADPH + H+
    1.1.1.350
      R02935 (S)-Ureidoglycolate + NAD+  Oxalureate + NADH + H+
    1.1.1.351
      R01528 6-Phospho-D-gluconate + NADP+  D-Ribulose 5-phosphate + CO2 + NADPH + H+
      R10221 6-Phospho-D-gluconate + NAD+  D-Ribulose 5-phosphate + CO2 + NADH + H+
    1.1.1.352
      R10310 (1'S,5'S)-5'-Hydroxyaverantin + NAD+  5'-Oxoaverantin + NADH + H+
      R10311 (1'S,5'R)-5'-Hydroxyaverantin + NAD+  5'-Oxoaverantin + NADH + H+
    1.1.1.353
      R09756 Versicolorone + NADP+  1'-Hydroxyversicolorone + NADPH + H+
      R10399 Versiconol acetate + NADP+  Versiconal hemiacetal acetate + NADPH + H+
      R10400 Versiconol + NADP+  Versiconal + NADPH + H+
    1.1.1.354
      R10412 (2E,6E)-Farnesol + NAD+  2-trans,6-trans-Farnesal + NADH + H+
    1.1.1.355
      R10417 Kanamycin A + NADP+  2'-Dehydrokanamycin A + NADPH + H+
    1.1.1.356
      R10420 GDP-beta-L-colitose + NAD+  GDP-4-dehydro-3,6-dideoxy-alpha-D-mannose + NADH + H+
      R10421 GDP-beta-L-colitose + NADP+  GDP-4-dehydro-3,6-dideoxy-alpha-D-mannose + NADPH + H+
    1.1.1.357
      R10422 3alpha-Hydroxysteroid + NAD+  3-Oxosteroid + NADH + H+
      R10423 3alpha-Hydroxysteroid + NADP+  3-Oxosteroid + NADPH + H+
      R02476 Androsterone + NAD+  5alpha-Androstane-3,17-dione + NADH + H+
      R02477 Androsterone + NADP+  5alpha-Androstane-3,17-dione + NADPH + H+
      R04330 Androstan-3alpha,17beta-diol + NAD+  Dihydrotestosterone + NADH + H+
      R08963 Androstan-3alpha,17beta-diol + NADP+  Dihydrotestosterone + NADPH + H+
      R13216 5alpha-Pregnan-17alpha-ol-3,20-dione + NADH + H+  5alpha-Pregnane-3alpha,17alpha-diol-20-one + NAD+
      R13217 5alpha-Pregnan-17alpha-ol-3,20-dione + NADPH + H+  5alpha-Pregnane-3alpha,17alpha-diol-20-one + NADP+
    1.1.1.358
      R03155 (R)-Pantolactone + NADP+  Dihydro-4,4-dimethyl-2,3-furandione + NADPH + H+
    1.1.1.359
      R10428 Aldopyranose + NAD+  Aldono-1,5-lactone + NADH + H+
      R10429 Aldopyranose + NADP+  Aldono-1,5-lactone + NADPH + H+
      R01096 D-Galactose + NADP+  D-Galactono-1,5-lactone + NADPH + H+
      R07147 D-Glucose + NADP+  D-Glucono-1,5-lactone + NADPH + H+
      R08544 D-Galactose + NAD+  D-Galactono-1,5-lactone + NADH + H+
    1.1.1.360
      R01096 D-Galactose + NADP+  D-Galactono-1,5-lactone + NADPH + H+
      R07147 D-Glucose + NADP+  D-Glucono-1,5-lactone + NADPH + H+
    1.1.1.361
      R10519 D-Glucose 6-phosphate + NAD+  3-Dehydro-D-glucose 6-phosphate + NADH + H+
    1.1.1.362
      R06682 Aklaviketone + NADPH + H+  Aklavinone + NADP+
      R06677 Auraviketone + NADPH + H+  Auramycinone + NADP+
    1.1.1.363
      R00835 D-Glucose 6-phosphate + NADP+  D-Glucono-1,5-lactone 6-phosphate + NADPH + H+
      R10520 D-Glucose 6-phosphate + NAD+  D-Glucono-1,5-lactone 6-phosphate + NADH + H+
      R02736 beta-D-Glucose 6-phosphate + NADP+  D-Glucono-1,5-lactone 6-phosphate + NADPH + H+
      R10907 beta-D-Glucose 6-phosphate + NAD+  D-Glucono-1,5-lactone 6-phosphate + NADH + H+
    1.1.1.364
      R06438 dTDP-6-deoxy-D-allose + NAD+  dTDP-4-oxo-6-deoxy-D-allose + NADH + H+
      R10573 dTDP-6-deoxy-D-allose + NADP+  dTDP-4-oxo-6-deoxy-D-allose + NADPH + H+
    1.1.1.365
      R07676 L-Galactonate + NADP+  D-Galacturonate + NADPH + H+
    1.1.1.366
      R05683 L-Idonate + NAD+  5-Dehydro-D-gluconate + NADH + H+
    1.1.1.367
      R10665 UDP-2-acetamido-2,6-dideoxy-beta-L-talose + NADP+  UDP-2-acetamido-2,6-dideoxy-beta-L-arabino-hexos-4-ulose + NADPH + H+
      R12552 UDP-2-acetamido-2,6-dideoxy-beta-L-lyxo-4-hexulose + NADPH + H+  UDP-2-acetamido-2,6-dideoxy-beta-L-talose + NADP+
      R12553 UDP-2-acetamido-2,6-dideoxy-beta-L-arabino-hexos-4-ulose  UDP-2-acetamido-2,6-dideoxy-beta-L-lyxo-4-hexulose
    1.1.1.368
      R05581 6-Hydroxycyclohex-1-ene-1-carbonyl-CoA + NAD+  6-Oxocyclohex-1-ene-1-carbonyl-CoA + NADH + H+
    1.1.1.369
      R09951 1D-chiro-Inositol + NAD+  1-Keto-D-chiro-inositol + NADH + H+
    1.1.1.370
      R09953 scyllo-Inositol + NAD+  2,4,6/3,5-Pentahydroxycyclohexanone + NADH + H+
    1.1.1.371
      R09954 scyllo-Inositol + NADP+  2,4,6/3,5-Pentahydroxycyclohexanone + NADPH + H+
    1.1.1.372
      R01041 Glycerol + NADP+  D-Glyceraldehyde + NADPH + H+
      R10563 L-Glyceraldehyde + NADPH + H+  Glycerol + NADP+
    1.1.1.373
      R10719 (2S)-2,3-Dihydroxypropane-1-sulfonate + NAD+  (2S)-3-Sulfolactaldehyde + NADH + H+
    1.1.1.374
      R10785 UDP-N-acetyl-alpha-D-glucosamine + NAD+  UDP-2-acetamido-3-dehydro-2-deoxy-alpha-D-glucopyranose + NADH + H+
    1.1.1.375
      R10189 (S)-2-Hydroxyacid + NAD+  2-Oxo acid + NADH + H+
      R10786 (S)-2-Hydroxyacid + NADP+  2-Oxo acid + NADPH + H+
    1.1.1.376
      R12971 alpha-L-Arabinopyranose + NAD+  L-Arabinono-1,4-lactone + NADH + H+
      R12972 alpha-L-Arabinopyranose + NADP+  L-Arabinono-1,4-lactone + NADPH + H+
      R01097 D-Galactose + NADP+  D-Galactono-1,4-lactone + NADPH + H+
      R01757 L-Arabinose + NAD+  L-Arabinono-1,4-lactone + NADH + H+
      R10787 L-Arabinose + NADP+  L-Arabinono-1,4-lactone + NADPH + H+
    1.1.1.377
      R10788 L-Rhamnose + NADP+  L-Rhamnono-1,4-lactone + NADPH + H+
    1.1.1.378
      R10788 L-Rhamnose + NADP+  L-Rhamnono-1,4-lactone + NADPH + H+
      R10995 L-Rhamnose + NAD+  L-Rhamnono-1,4-lactone + NADH + H+
    1.1.1.379
      R03790 (R)-Mandelate + NAD+  alpha-Oxo-benzeneacetic acid + NADH + H+
    1.1.1.380
      R10848 L-Gulonate + NAD+  D-Fructuronate + NADH + H+
    1.1.1.381
      R03758 Aminoacetone + CO2  L-2-Amino-3-oxobutanoic acid
      R10851 L-Allothreonine + NADP+  L-2-Amino-3-oxobutanoic acid + NADPH + H+
      R10852 L-Allothreonine + NADP+  Aminoacetone + CO2 + NADPH + H+
    1.1.1.382
      R10916 (R)-2,3-Dihydroxy-3-methylbutanoate + NAD+  (S)-2-Acetolactate + NADH + H+
    1.1.1.383
      R04439 (R)-2,3-Dihydroxy-3-methylbutanoate + NADP+  (S)-2-Acetolactate + NADPH + H+
      R10916 (R)-2,3-Dihydroxy-3-methylbutanoate + NAD+  (S)-2-Acetolactate + NADH + H+
    1.1.1.384
      R05526 dTDP-3,4-dioxo-2,6-dideoxy-D-glucose + NADPH + H+  dTDP-4-oxo-2,6-dideoxy-D-glucose + NADP+
    1.1.1.385
      R10917 L-Dihydroanticapsin + NAD+  L-Anticapsin + NADH + H+
    1.1.1.386
      R10918 (R)-Ipsdienol + NAD+  Ipsdienone + NADH + H+
      R10919 (R)-Ipsdienol + NADP+  Ipsdienone + NADPH + H+
    1.1.1.387
      R06830 2-Aminomalonate semialdehyde  Aminoacetaldehyde + CO2
      R10985 L-Serine + NAD+  2-Aminomalonate semialdehyde + NADH + H+
      R10986 L-Serine + NAD+  Aminoacetaldehyde + CO2 + NADH + H+
    1.1.1.388
      R10520 D-Glucose 6-phosphate + NAD+  D-Glucono-1,5-lactone 6-phosphate + NADH + H+
      R10907 beta-D-Glucose 6-phosphate + NAD+  D-Glucono-1,5-lactone 6-phosphate + NADH + H+
    1.1.1.389
      R11035 2-Dehydro-3-deoxy-L-galactonate + NAD+  (4S)-4,6-Dihydroxy-2,5-dioxohexanoate + NADH + H+
    1.1.1.390
      R11036 Sulfoquinovose + NAD+  6-Deoxy-6-sulfo-D-glucono-1,5-lactone + NADH + H+
      R13567 6-Sulfo-alpha-D-quinovose + NAD+  6-Deoxy-6-sulfo-D-glucono-1,5-lactone + NADH + H+
      R13568 6-Sulfo-beta-D-quinovose + NAD+  6-Deoxy-6-sulfo-D-glucono-1,5-lactone + NADH + H+
    1.1.1.391
      R11144 Isolithocholate + NAD+  3-Oxo-5beta-cholanate + NADH + H+
    1.1.1.392
      R11145 Lithocholic acid + NADP+  3-Oxo-5beta-cholanate + NADPH + H+
    1.1.1.393
      R11146 Isolithocholate + NADP+  3-Oxo-5beta-cholanate + NADPH + H+
    1.1.1.394
      R11147 3,4-Dihydroxy-2-methy-4-[(2E,6E)-farnesyl]-3,4-dihydroquinoline 1-oxide + NAD+  4-Hydroxy-2-methyl-3-oxo-4-[(2E,6E)-farnesyl]-3,4-dihydroquinoline 1-oxide + NADH + H+
      R11148 Aurachin B + H2O  3,4-Dihydroxy-2-methy-4-[(2E,6E)-farnesyl]-3,4-dihydroquinoline 1-oxide
      R11149 Aurachin B + NAD+ + H2O  4-Hydroxy-2-methyl-3-oxo-4-[(2E,6E)-farnesyl]-3,4-dihydroquinoline 1-oxide + NADH + H+
    1.1.1.396
      R09055 3-Hydroxyethylbacteriochlorophyllide a + NAD+  Bacteriochlorophyllide a + NADH + H+
    1.1.1.397
      R11336 (2S,3R)-2-Hydroxy-3-(indol-3-yl)butanoate + NAD+  (R)-3-(Indol-3-yl)-2-oxobutyrate + NADH + H+
    1.1.1.399
      R11337 (R)-2-Hydroxyglutarate + NAD+  2-Oxoglutarate + NADH + H+
    1.1.1.400
      R11338 2-Methylpropane-1,2-diol + NAD+  2-Hydroxy-2-methylpropanal + NADH + H+
    1.1.1.401
      R11339 2-Dehydro-3-deoxy-L-rhamnonate + NAD+  2,4-Diketo-3-deoxy-L-fuconate + NADH + H+
    1.1.1.402
      R11341 D-Erythritol 1-phosphate + NADP+  D-Erythrulose 1-phosphate + NADPH + H+
    1.1.1.403
      R11342 D-Threitol + NAD+  D-Erythrulose + NADH + H+
    1.1.1.404
      R11585 Tetrachlorohydroquinone + NAD+  Chloranil + NADH + H+
    1.1.1.405
      R01525 D-Ribitol 5-phosphate + NADP+  D-Ribulose 5-phosphate + NADPH + H+
    1.1.1.406
      R11637 Galactitol + NAD+  L-Tagatose + NADH + H+
    1.1.1.407
      R11638 D-Altritol + NAD+  D-Tagatose + NADH + H+
    1.1.1.408
      R11724 4-Phospho-D-threonate + NAD+  Glycerone phosphate + NADH + CO2 + H+
    1.1.1.409
      R11726 4-Phospho-D-erythronate + NAD+  Glycerone phosphate + CO2 + NADH + H+
    1.1.1.412
      R11774 (2R,3S)-2-Alkyl-3-hydroxyalkanoate + NADP+  (R)-2-Alkyl-3-oxoalkanoate + NADPH + H+
    1.1.1.413
      R11776 (3R,4R)-3-[(1S)-1-Hydroxyalkyl]-4-(hydroxymethyl)oxolan-2-one + NADP+  (3R,4R)-3-Alkanoyl-4-(hydroxymethyl)oxolan-2-one + NADPH + H+
    1.1.1.414
      R12146 L-Galactonate + NAD+  D-Tagaturonate + NADH + H+
    1.1.1.415
      R10020 Narcotine hemiacetal + NAD+  alpha-Narcotine + NADH + H+
      R11696 Narcotoline hemiacetal + NAD+  Narcotoline + NADH + H+
    1.1.1.416
      R05084 Isopyridoxal + NAD+  5-Pyridoxolactone + NADH + H+
    1.1.1.417
      R12361 3beta-Hydroxy-4alpha-methylsteroid-4beta-carboxylate + NAD+  4alpha-Methyl-3-oxosteroid + NADH + CO2 + H+
      R12362 3beta-Hydroxy-4alpha-methylsteroid-4beta-carboxylate + NADP+  4alpha-Methyl-3-oxosteroid + NADPH + CO2 + H+
    1.1.1.418
      R12366 3beta-Hydroxysteroid-4alpha-carboxylate + NAD+  3-Oxosteroid + NADH + CO2 + H+
      R12371 3beta-Hydroxy-4beta,14alpha-dimethyl-9beta,19-cyclo-5alpha-ergost-24(24(1))-en-4alpha-carboxylate + NAD+  Cycloeucalenone + NADH + CO2 + H+
      R12375 3beta-Hydroxyergosta-7,24(24(1))-dien-4alpha-carboxylate + NAD+  Episterone + NADH + CO2 + H+
      R12376 4alpha-Carboxy-stigmasta-7,24(24(1))-dien-3beta-ol + NAD+  Avenastenone + NADH + CO2 + H+
    1.1.1.419
      R12483 (+)-cis,cis-Nepetalactol + NAD+  (+)-cis,cis-Nepetalactone + NADH + H+
      R12484 cis-trans-Nepetalactol + NAD+  Nepetalactone cis-trans-form + NADH + H+
    1.1.1.420
      R12502 D-Apiofuranose + NAD+  D-Apionolactone + NADH + H+
    1.1.1.421
      R12503 D-Apionate + NAD+  3-Oxoisoapionate + NADH + H+
    1.1.1.422
      R12522 (+)-(1S,2S)-Pseudoephedrine + NAD+  (S)-2-Methylamino-1-phenylpropan-1-one + NADH + H+
    1.1.1.423
      R12560 Ephedrine + NAD+  (S)-2-Methylamino-1-phenylpropan-1-one + NADH + H+
    1.1.1.424
      R12643 D-Xylose + NADP+  D-Xylono-1,4-lactone + NADPH + H+
    1.1.1.425
      R12713 Levoglucosan + NAD+  3-Dehydrolevoglucosan + NADH + H+
    1.1.1.426
      R12556 UDP-2-acetamido-4-dehydro-2,6-dideoxyglucose + NADPH + H+  UDP-2-acetamido-2,6-dideoxy-alpha-D-glucose + NADP+
      R12760 UDP-2-acetamido-4-dehydro-2,6-dideoxyglucose + NADH + H+  UDP-2-acetamido-2,6-dideoxy-alpha-D-glucose + NAD+
    1.1.1.427
      R01575 D-Arabinose + NADP+  D-Arabinono-1,4-lactone + NADPH + H+
    1.1.1.428
      R12964 (2R)-2-Hydroxy-4-(methylsulfanyl)butanoate + NAD+  4-Methylthio-2-oxobutanoic acid + NADH + H+
    1.1.1.429
      R05575 (2S)-[(R)-Hydroxy(phenyl)methyl]succinyl-CoA + NAD+  (S)-2-Benzoylsuccinyl-CoA + NADH + H+
    1.1.1.430
      R09477 Xylitol + NAD+  D-Xylose + NADH + H+
    1.1.1.431
      R01431 Xylitol + NADP+  D-Xylose + NADPH + H+
    1.1.1.432
      R12997 D-Glucose + NADP+  6-Dehydro-D-glucose + NADPH + H+
    1.1.1.433
      R13009 2-Hydroxyethanesulfonate + NAD+  Sulfoacetaldehyde + NADH + H+
    1.1.1.434
      R10690 2-Dehydro-3-deoxy-L-fuconate + NAD+  2,4-Diketo-3-deoxy-L-fuconate + NADH + H+
    1.1.1.435
      R13105 beta-L-Fucopyranose + NADP+  L-Fucono-1,5-lactone + NADPH + H+
    1.1.1.436
      R11676 Lactate + 2 NAD+ + 2 Reduced ferredoxin  Pyruvate + 2 NADH + 2 Oxidized ferredoxin
      R13049 (R)-Lactate + 2 NAD+ + 2 Reduced ferredoxin  Pyruvate + 2 NADH + 2 Oxidized ferredoxin
      R13050 (S)-Lactate + 2 NAD+ + 2 Reduced ferredoxin  Pyruvate + 2 NADH + 2 Oxidized ferredoxin
    1.1.1.437
      R13106 Fumagillol + NADP+  5-Dehydrofumagillol + NADPH + H+
    1.1.1.438
      R13283 cis-4-Hydroxycyclohexane-1-carboxylate + NAD+  4-Oxocyclohexanecarboxylate + NADH + H+
    1.1.1.439
      R13349 Stemmadenine + NADP+  17-Dehydrostemmadenine + NADPH + H+
    1.1.1.440
      R13377 Rhazimol + NADP+  Rhazimal + NADPH + H+
    1.1.1.441
      R13402 Polyprenol + NAD+  ditrans,polycis-Polyprenal + NADH + H+
      R13403 Dolichol + NADP+  Dolichal + NADPH + H+
    1.1.1.442
      R13605 20beta-Dihydrocortisol + NAD+  Cortisol + NADH + H+
    1.1.1.443
      R02417 Questin hydroquinone + NADP+  Questin + NADPH + H+
    1.1.1.444
      R13611 Sulfofucose + NAD+  6-Deoxy-6-sulfo-D-galactono-1,5-lactone + NADH + H+
    1.1.1.-
      R00501 UDP-alpha-D-galactose + 2 NAD+ + H2O  UDP-D-galacturonate + 2 NADH + 2 H+
      R00875 D-Sorbitol + NAD+  D-Fructose + NADH + H+
      R01758 L-Arabitol + NAD+  L-Arabinose + NADH + H+
      R01759 L-Arabitol + NADP+  L-Arabinose + NADPH + H+
      R01781 Ethylene glycol + NAD+  Glycolaldehyde + NADH + H+
      R02264 Prostaglandin H2 + NADPH + H+  Prostaglandin F2alpha + NADP+
      R02476 Androsterone + NAD+  5alpha-Androstane-3,17-dione + NADH + H+
      R02528 Methylglyoxal + NADPH + H+  Hydroxyacetone + NADP+
      R02767 (3R)-3-Hydroxyacyl-[acyl-carrier protein] + NADP+  3-Oxoacyl-[acyl-carrier protein] + NADPH + H+
      R02834 Cortisol + NAD+  Cortisone + NADH + H+
      R02983 dTDP-glucose + 2 NADP+ + H2O  dTDP-D-glucuronate + 2 NADPH + 2 H+
      R03048 11-cis-Retinol + NAD+  11-cis-Retinal + NADH + H+
      R03234 Sorbitol 6-phosphate + NADP+  Sorbose 1-phosphate + NADPH + H+
      R03544 Butanal + NADH + H+  1-Butanol + NAD+
      R03545 Butanal + NADPH + H+  1-Butanol + NADP+
      R03792 (S)-Mandelate + NAD+  alpha-Oxo-benzeneacetic acid + NADH + H+

This hierarchy is Enzymatic Reactions.
KEGG BRITE hierarchy br08201
